Reaction: NAD(P) + 4alpha-hydroxymethyl-4beta-methylzymosterol + H2O = NAD(P)H + 4,4-dimethyl-5alpha-cholesta-8,24-dien-3beta-ol + O2
Not balanced or not checked.
Compounds:
- NAD(P) (MNXM137; metacycM:NAD-P-OR-NOP), C21H25N7O14P2*, charge -1, SMILES [*]O[C@@H]1[C@H](O)[C@@H](COP(=O)([O-])OP(=O)([O-])OC[C@H]2O[C@@H]([N+]3=CC=CC(C(N)=O)=C3)[C@H](O)[C@@H]2O)O[C@H]1N1C=NC2=C(N)N=CN=C21
- 4alpha-hydroxymethyl-4beta-methylzymosterol (MNXM738830; chebi:87289), C29H48O2, charge 0, SMILES CC(C)=CCC[C@@H](C)[C@H]1CC[C@H]2C3=C(CC[C@]12C)[C@@]1(C)CC[C@H](O)[C@@](C)(CO)[C@@H]1CC3
- H2O (WATER; mnx:WATER), H2O, charge 0, SMILES [H]O[H]
- NAD(P)H (MNXM162231; metacycM:NADH-P-OR-NOP), C21H26N7O14P2*, charge -2, SMILES [*]O[C@@H]1[C@H](O)[C@@H](COP(=O)([O-])OP(=O)([O-])OC[C@H]2O[C@@H](N3C=CCC(C(N)=O)=C3)[C@H](O)[C@@H]2O)O[C@H]1N1C=NC2=C1N=CN=C2N
- 4,4-dimethyl-5alpha-cholesta-8,24-dien-3beta-ol (MNXM37116; chebi:18364), C29H48O, charge 0, SMILES CC(C)=CCC[C@@H](C)[C@H]1CC[C@H]2C3=C(CC[C@]12C)[C@@]1(C)CC[C@H](O)C(C)(C)[C@@H]1CC3
- O2 (MNXM735438; chebi:15379), O2, charge 0, SMILES O=O

The same reaction in each source database:
- ModelSEED: O2 + H+ + 14-Demethyllanosterol + NADH-P-OR-NOP = H2O + 4alpha-hydroxymethyl-4beta-methyl-5alpha-cholesta-8,24-dien-3beta-ol + NAD-P-OR-NOP

Names: RXN66-310.c; RXN66-310.e; RXN66-310.r
EC numbers: 1.14.13.72 (Transferred entry: 1.14.18.9)
Source identifiers: ModelSEED rxn26899, ModelSEED rxn26902, ModelSEED rxn26905
MetaNetX MNXR177921
